MNXR194866: 15423

Reaction: 2 Na(+) [side 1] + phosphate [side 2] = 2 Na(+) [side 2] + phosphate [side 1]
Mass and charge balanced. Transport between compartments.

The same reaction in each source database:
- SABIO-RK 15423#2 (15423): 2 Na+ [outside] + Phosphate [inside] <=> 2 Na+ [inside] + Phosphate [outside]
